monastrol
organism not stated, Comparative Toxicogenomics Database, MeSH C400223

Monastrol results in decreased activity of protein:
- KIF11 (PMID 21344920)
